Sec23ip: innate immunity interactions
Curated in InnateDB. Organism: Mus musculus.

Stat4 interacts with Sec23ip (transcriptional regulation; Sec23ip dna). chromatin immunoprecipitation array, CD4-positive helper T cell, PMID 19710469